Aflatoxin biosynthesis in Saccharomyces cerevisiae S288C
Subsystem of Dikicioglu2018 - Genome-scale metabolic model of Saccharomyces cerevisiae including comprehensive iron metabolism network (BioModels MODEL1709260000), a genome-scale metabolic model of Saccharomyces cerevisiae S288C. It holds 2 reactions and 3 genes.
The model assigns no subsystems; reactions are grouped by the KEGG pathway of their KEGG reaction, so a group may be only a fragment of its pathway.

- acetyl-CoA + ATP + bicarbonate -> ADP + H+ + malonyl-CoA + phosphate in the mitochondrion. acetyl-Coa carboxylase, encoded by HFA1. PMID 14761959.
- acetyl-CoA + ATP + bicarbonate -> ADP + H+ + malonyl-CoA + phosphate in the cytoplasm. acetyl-CoA carboxylase, reaction, encoded by BPL1 and ACC1.

Genes: HFA1, BPL1, ACC1